Relations of Homo sapiens RGPD8 in Comparative Toxicogenomics Database, through Pathway Commons

RGPD8 is affected by Selenium [PMID 19244175]; Vitamin E [PMID 19244175]; benzo[a]pyrene [PMID 27901495]; cadmium atom [PMID 35301059]; crocidolite asbestos [PMID 29523930]; doxorubicin [PMID 29803840]; valproic acid [PMID 29154799].